A drug

Properties
  Formula: C27H45IO
  Exact mass: 516.2532
  Mol weight: 512.55

Efficacy
  Radioactive agent

This drug is Iodocholesterol I 131 (USAN).
KEGG drug D04567
Also called: Iodocholesterol (131I) (INN)

Classification
  Anatomical Therapeutic Chemical (ATC) classification > V VARIOUS > V09 DIAGNOSTIC RADIOPHARMACEUTICALS > V09X OTHER DIAGNOSTIC RADIOPHARMACEUTICALS > V09XA Iodine (131I) compounds > V09XA02 Iodocholesterol (131I)

Comment
  ATC code: V09XA02

Cross-references
  CAS: 42220-21-3
  PubChem: 47206411
  LigandBox: D04567
  J-GLOBAL: J16.486K
